Relations of Homo sapiens TPR in PhosphoSitePlus, through Pathway Commons

TPR has its phosphorylation controlled by CDK1 [PMID 17081983, 20068231, 21406692, 22115753, 22617229, 23312004 and 6 more]; PRKACA [PMID 22424773, 24938596].
TPR has its state changed by CDK1 [PMID 17081983, 17698605, 20068231, 21335236, 21406692, 22115753 and 8 more].